Reaction: GlcN-Ins + Enzyme-cysadenylate-PPi complex <-> Diphosphate + Enzyme-cysadenylate-GlcN-Ins complex (SABIO-RK)

Mycobacterium smegmatis: L-cysteine:1D-myo-inositol 2-amino-2-deoxy-alpha-D-glucopyranoside ligase (EC 6.3.1.13). Source: Steady-state and pre-steady-state kinetic analysis of Mycobacterium smegmatis cysteine ligase (MshC) (PMID 17848100).
  Enzyme-cysadenylate-PPi complex + GlcN-Ins => Enzyme-cysadenylate-GlcN-Ins complex + Diphosphate; pH 7.8, 25 °C; concentration(GlcN-Ins) 4e-05 to 0.001 M, kcat 0.0052 ± 0.0008 M, Kd(GlcN-Ins) 0.00029 ± 9e-05 M